Organism: Homo sapiens

Regulation collected from pathway and interaction resources:
- BMP1 (Bone morphogenetic protein 1) activates [this gene product] [HPRD, SIGNOR; PMID 11986329]
- SMAD3 (SMAD family member 3) induces transcription of [this gene product] [RegNetwork, TFactS, TRED, TRRUST, DoRothEA confidence A; PMID 9582342, 9843964]
- SMAD4 (SMAD family member 4) induces transcription of [this gene product] [RegNetwork, TFactS, TRED, TRRUST, DoRothEA confidence A; PMID 9582342, 9843964]
- SP1 (Transcription factor Sp1) induces transcription of [this gene product] [DoRothEA-A, GEREDB, HTRI, HTRIdb, RegNetwork, TRED, TRRUST, DoRothEA confidence A; PMID 10980546, 9092567]
- EGR1 (Early growth response protein 1) induces transcription of [this gene product] [PAZAR, SIGNOR, DoRothEA confidence D; PMID 21931594]
- NFKB1 (Nuclear factor NF-kappa-B p105 subunit) induces transcription of [this gene product] [TRRUST, DoRothEA confidence D; PMID 10086338]
- NR2F1 (COUP transcription factor 1) induces transcription of [this gene product] [ExTRI, NTNU.Curated, ReMap, DoRothEA confidence D; PMID 15047696]
- RELA (Transcription factor p65) induces transcription of [this gene product] [HOCOMOCO, JASPAR, TRRUST, DoRothEA confidence C; PMID 10086338]
- SMAD2 (SMAD family member 2) induces transcription of [this gene product] [TFactS; PMID 9582342]
- hsa-miR-29c targets the mRNA of [this gene product] [miRTarBase; PMID 21436257]
- Cleavage at Ala2821 by BMP1 [SIGNOR; PMID 11986329]
- Binding partners, no direction known: FBXL2 [HPRD, SPIKE; PMID 16169070]; FN1 [BioGRID, HINT, HPRD; PMID 7963647, 9169408]; HSPA8 [HPRD, SPIKE; PMID 16169070]; MIA3 [BioGRID, DOMINO, HINT; PMID 27413011, 19269366]; SHKBP1 [HPRD, SPIKE; PMID 16169070]; THBS1 [BioGRID, HINT, HPRD; PMID 9840442, 18254948]; ZC3H7A [HPRD, SPIKE; PMID 16169070]

Intercellular roles and location: ecm, extracellular, intracellular, secreted

Target: COL7A1
Identifier: Q02388
Protein name: Collagen alpha-1(VII) chain